PIR1 (SGD:S000001647)
Organism: Saccharomyces cerevisiae S288C
Type: Gene Ontology causal activity model

Annotated activities:
- PIR1 acts in fungal-type cell wall organization [mutant phenotype: PMID 10407261]
- PIR1 acts in intracellular protein transport [mutant phenotype: PMID 11238901]
- PIR1 has structural constituent of cell wall [direct assay: PMID 9301021]
Other statements:
- PIR1 (located in cellular bud scar) [direct assay: PMID 16278454]
- PIR1 (located in fungal-type cell wall) [direct assay: PMID 9192695]
- PIR1 (located in nuclear periphery) [direct assay: PMID 25817432]